MNXR186863: reaction in the MetaNetX namespace

Reaction: CPD-20904 = Vitamin B12r + RH
Not balanced or not checked.
Compounds:
- CPD-20904 (MNXM1091458; seedM:cpd37031), C62H87CoN13O14P*, charge -1, SMILES [*].CC1=C(C)C=C2C(=C1)N=CN2[C@H]1O[C@H](CO)[C@@H](OP(=O)([O-])O[C@H](C)CNC(=O)CC[C@@]2(C)C3=C(C)C4=[N+]5C(=CC6=C(CCC(N)=O)[C@](C)(CC(N)=O)C7=C(C)C8=[N+]9[C@@](C)([C@@H]([C@@H]2CC(N)=O)N3[Co-2]59N67)[C@@](C)(CC(N)=O)[C@@H]8CCC(N)=O)C(C)(C)[C@@H]4CCC(N)=O)[C@H]1O
- Vitamin B12r (MNXM1104738; seedM:cpd00423), C62H87CoN13O14P, charge -1, SMILES CC1=C(C)C=C2C(=C1)N1C=[N+]2[C@H]2O[C@H](CO)[C@@H](OP(=O)([O-])O[C@H](C)CNC(=O)CC[C@@]3(C)C4=C(C)C5=[N+]6C(=CC7=C(CCC(N)=O)[C@](C)(CC(N)=O)C8=C(C)C9=[N+]%10[C@@](C)([C@@H]([C@@H]3CC(N)=O)N4[Co-3]16%10N78)[C@@](C)(CC(N)=O)[C@@H]9CCC(N)=O)C(C)(C)[C@@H]5CCC(N)=O)[C@H]2O
- RH (MNXM730255; seedM:cpd11855), *, charge 0, SMILES [*]

The same reaction in each source database:
- ModelSEED rxn46414: Vitamin B12r + RH = CPD-20904
